Pathway: CTP biosynthesis via de novo pathway
Organism: Campylobacter jejuni subsp. jejuni serotype O:6 (strain 81116 / NCTC 11828)

Class: Pyrimidine metabolism

Sub-pathway: UDP from UMP (UMPK route)
Step 1 of 1: Uridylate kinase, gene pyrH (C8J_1218), UniProt A8FMY0, EC 2.7.4.22
  UMP + ATP = UDP + ADP [RHEA:24400]
  Regulation: Allosterically activated by GTP. Inhibited by UTP.
  Location: Cytoplasm
  Evidence for the pathway: by sequence model

Sub-pathway: CTP from UDP
Step 2 of 2: CTP synthase, gene pyrG (C8J_0026), UniProt A8FJJ0, EC 6.3.4.2
  UTP + L-glutamine + ATP + H2O = CTP + L-glutamate + ADP + phosphate + 2 H(+) [RHEA:26426]
  L-glutamine + H2O = L-glutamate + NH4(+) [RHEA:15889]
  UTP + NH4(+) + ATP = CTP + ADP + phosphate + 2 H(+) [RHEA:16597]
  Regulation: Allosterically activated by GTP, when glutamine is the substrate; GTP has no effect on the reaction when ammonia is the substrate. The allosteric effector GTP functions by stabilizing the protein conformation that binds the tetrahedral intermediate(s) formed during glutamine hydrolysis. Inhibited by the product CTP, via allosteric rather than competitive inhibition.
  Function: Catalyzes the ATP-dependent amination of UTP to CTP with either L-glutamine or ammonia as the source of nitrogen. Regulates intracellular CTP levels through interactions with the four ribonucleotide triphosphates.
  Evidence for the pathway: by sequence model
